L-methionine biosynthesis via salvage pathway in Pyrenophora tritici-repentis (strain Pt-1C-BFP) (Wheat tan spot fungus) (Drechslera tritici-repentis)

Class: Amino-acid biosynthesis

Sub-pathway: L-methionine from S-methyl-5-thio-alpha-D-ribose 1-phosphate
Step 1 of 6: Methylthioribose-1-phosphate isomerase, gene mri1, UniProt B2VZQ8, EC 5.3.1.23
  5-(methylsulfanyl)-alpha-D-ribose 1-phosphate = 5-(methylsulfanyl)-D-ribulose 1-phosphate [RHEA:19989]
  Location: Cytoplasm. Nucleus
  Function: Catalyzes the interconversion of methylthioribose-1-phosphate (MTR-1-P) into methylthioribulose-1-phosphate (MTRu-1-P).
  Evidence for the pathway: by sequence model
Step 2 of 6: Methylthioribulose-1-phosphate dehydratase, gene mde1, UniProt B2WCB2, EC 4.2.1.109
  5-(methylsulfanyl)-D-ribulose 1-phosphate = 5-methylsulfanyl-2,3-dioxopentyl phosphate + H2O [RHEA:15549]
  Cofactors: Zn(2+)
  Location: Cytoplasm
  Evidence for the pathway: by sequence model
